Organisms with evidence: Saccharomyces cerevisiae, Bradyrhizobium diazoefficiens USDA 110, Rattus norvegicus
Source: MetaCyc

Steps:
1. S-adenosyl-L-methionine + an L-1-phosphatidylethanolamine => a phosphatidyl-N-methylethanolamine + S-adenosyl-L-homocysteine + H+ (EC 2.1.1.17)
   enzyme: phosphatidylethanolamine N-methyltransferase [Saccharomyces cerevisiae], encoded by CHO2 (YGR157W); inhibited by Triton X-100, cholate, Hg2+, S-adenosyl-L-homocysteine, p-chloromercuriphenylsulfonate, octyl β-D-glucopyranoside
   enzyme: phosphatidylethanolamine N-methyltransferase [Bradyrhizobium japonicum], encoded by pmtA (Q89FR5)
   enzyme: phosphatidylethanolamine N-methyltransferase [Rattus norvegicus], encoded by Pemt (Q08388); inhibited by S-adenosyl-L-homocysteine; located in endoplasmic reticulum membrane
2. S-adenosyl-L-methionine + a phosphatidyl-N-methylethanolamine => a phosphatidyl-N-dimethylethanolamine + H+ + S-adenosyl-L-homocysteine (EC 2.1.1.71)
   enzyme: phosphatidyl-N-methylethanolamine N-methyltransferase, gene not recorded
   enzyme: phosphatidyl-N-methylethanolamine N-methyltransferase [Bradyrhizobium japonicum], encoded by pmtX1 (Q89ES8)
   enzyme: phosphatidyl-N-methylethanolamine N-methyltransferase [Rattus norvegicus], encoded by Pemt (Q08388); inhibited by S-adenosyl-L-homocysteine; located in endoplasmic reticulum membrane
   enzyme: phosphatidyl-N-methylethanolamine N-methyltransferase [Saccharomyces cerevisiae], encoded by OPI3 (YJR073C); cofactors: Ca2+, Mg2+; inhibited by Hg2+, Triton X-100, S-adenosyl-L-homocysteine, octyl β-D-glucopyranoside, p-chloromercuriphenylsulfonate, cholate
3. S-adenosyl-L-methionine + a phosphatidyl-N-dimethylethanolamine => a phosphatidylcholine + S-adenosyl-L-homocysteine + H+ (EC 2.1.1.71)
   enzyme: phosphatidyl-N-dimethylethanolamine N-methyltransferase [Rattus norvegicus], encoded by Pemt (Q08388); inhibited by S-adenosyl-L-homocysteine; located in endoplasmic reticulum membrane
   enzyme: phosphatidyl-N-dimethylethanolamine N-methyltransferase [Saccharomyces cerevisiae], encoded by OPI3 (YJR073C)
   enzyme: phosphatidyl-N-dimethylethanolamine N-methyltransferase, gene not recorded
   enzyme: phosphatidyl-N-dimethylethanolamine N-methyltransferase [Bradyrhizobium japonicum], encoded by pmtX1 (Q89ES8)

Genes (5): CHO2, pmtA, Pemt, pmtX1, OPI3

The pathway described above is: phosphatidylcholine biosynthesis V

Identifier: PWY-6825
Pathway class: Phosphatidylcholine Biosynthesis
Linked pathways: an L-1-phosphatidylethanolamine -> phosphatidylserine and phosphatidylethanolamine biosynthesis I
Expected taxonomic range: Fungi; Opisthokonta; Bacteria
